Type: small molecule
Organism: Homo sapiens

Curated causal relations that act on it:
1. MC2R (Adrenocorticotropic hormone receptor) up-regulates the quantity of [this small molecule] (indirect).
  Evidence (PMID 20371771; Homo sapiens, adrenal gland): Here, we show that, whereas MRAP was essential for activation of MC2R signaling, MRAP2 was an endogenous inhibitor that competed with MRAP for binding to MC2R and decreased the potency of adrenocorticotropic hormone (ACTH), the endogenous agonist for MC2Rs, in stimulating the production of adenosine 3',5'-monophosphate (cAMP).
2. CYP11B1 (Cytochrome P450 11B1, mitochondrial) up-regulates the quantity of [this small molecule] by chemical modification.
  Evidence (PMID 9814482; Homo sapiens, zona fasciculata): Recombinant CYP11B genes encode enzymes that can catalyze conversion of 11-deoxycortisol to [this small molecule], 18-hydroxycortisol, and 18-oxocortisol.
3. CYP11B2 (Cytochrome P450 11B2, mitochondrial) up-regulates the quantity of [this small molecule] by chemical modification.
  Evidence (PMID 9814482; Homo sapiens, zona fasciculata): Recombinant CYP11B genes encode enzymes that can catalyze conversion of 11-deoxycortisol to [this small molecule], 18-hydroxycortisol, and 18-oxocortisol.
4. 11-deoxycortisol (small molecule) up-regulates the quantity of [this small molecule] as its precursor.
  Evidence (PMID 9814482; Homo sapiens, zona fasciculata): Recombinant CYP11B genes encode enzymes that can catalyze conversion of 11-deoxycortisol to [this small molecule], 18-hydroxycortisol, and 18-oxocortisol.

Regulated entity: cortisol
Identifier: CHEBI:17650